Enzyme: phosphoglucomutase (alpha-D-glucose-1,6-bisphosphate-dependent)
EC 5.4.2.2
Class: Isomerases > Intramolecular transferases > Phosphotransferases (phosphomutases)
Systematic name: alpha-D-glucose 1,6-phosphomutase
Also called: glucose phosphomutase (ambiguous); phosphoglucose mutase (ambiguous)

[Reaction]
* alpha-D-glucose 1-phosphate = D-glucose 6-phosphate

[Reactions in KEGG]
* alpha-D-Ribose 1-phosphate <=> D-Ribose 5-phosphate (R01057)
* alpha-D-Hexose 1-phosphate <=> alpha-D-Hexose 6-phosphate (R03319)
* D-Glucose 1-phosphate <=> alpha-D-Glucose 6-phosphate (R00959)
* D-Glucose 1-phosphate <=> D-Glucose 6-phosphate (R08639)

[Substrates]
* alpha-D-glucose 1-phosphate

[Products]
* D-glucose 6-phosphate

[Pathways]
* Glycolysis / Gluconeogenesis (map00010)
* Pentose phosphate pathway (map00030)
* Galactose metabolism (map00052)
* Purine metabolism (map00230)
* Starch and sucrose metabolism (map00500)
* Amino sugar and nucleotide sugar metabolism (map00520)
* Streptomycin biosynthesis (map00521)
* Metabolic pathways (map01100)
* Biosynthesis of secondary metabolites (map01110)
* Microbial metabolism in diverse environments (map01120)

[Comment]
* Maximum activity is only obtained in the presence of alpha-D-glucose 1,6-bisphosphate. This bisphosphate is an intermediate in the reaction, being formed by transfer of a phosphate residue from the enzyme to the substrate, but the dissociation of bisphosphate from the enzyme complex is much slower than the overall isomerization. The enzyme also catalyses (more slowly) the interconversion of 1-phosphate and 6-phosphate isomers of many other alpha-D-hexoses, and the interconversion of alpha-D-ribose 1-phosphate and 5-phosphate. cf. EC 5.4.2.5, phosphoglucomutase (glucose-cofactor).

[Orthologs]
* phosphoglucomutase (pgm, K01835): human PGM1; budding yeast PGM1, PGM2, PRM15; Arabidopsis PGM3, PGM2, PGM; E. coli pgm
* phosphoglucomutase / phosphopentomutase (PGM2, K15779): human PGM2
* phosphomannomutase / phosphoglucomutase (pmm-pgm, K15778)

[History]
* EC 5.4.2.2 created 1961 as EC 2.7.5.1, transferred 1984 to EC 5.4.2.2

[References]
* JOSHI JG and HANDLER P. PHOSPHOGLUCOMUTASE. I. PURIFICATION AND PROPERTIES OF PHOSPHOGLUCOMUTASE FROM ESCHERICHIA COLI. J Biol Chem 239:2741-51 (1964) PMID:14216423
* Najjar VA. Phosphoglucomutase. In: Boyer PD, Lardy H, Myrback K (eds). The Enzymes. 2nd ed. Vol. 6. New York: Academic Press; 1962. p. 161-178.
* RAY WJ Jr and ROSCELLI GA. A KINETIC STUDY OF THE PHOSPHOGLUCOMUTASE PATHWAY. J Biol Chem 239:1228-36 (1964) PMID:14165931
* Ray WJ Jr and Peck EJ Jr. Phosphomutases. In: Boyer PD (ed). The Enzymes. 3rd ed. Vol. 6. 1972. p. 407-477.
* SUTHERLAND EW et al. The mechanism of the phosphoglucomutase reaction. J Biol Chem 180:1285-95 (1949) PMID:18148026
